Citric Acid Cycle in Escherichia coli C
Subsystem of iEC1344_C, a genome-scale metabolic model of Escherichia coli C. It holds 14 reactions and 22 genes.
The model file names no subsystems; reactions are grouped by the subsystem or pathway that their identifiers have in BiGG, VMH, KEGG or MetaCyc, so a group may be only a fragment of its pathway.

1. Fumarate reductase (FRD3), EC 1.3.99.1
   2-Demethylmenaquinol 8 + Fumarate -> 2-Demethylmenaquinone 8 + Succinate  (cytosol)
   Genes: FrdD [locus_450] and FrdC [locus_451] and FrdB [locus_452] and FrdA [locus_453]

2. Succinyl-CoA synthetase (ADP-forming) (SUCOAS), EC 6.2.1.5
   ATP + CoA + Succinate <-> ADP + Phosphate + Succinyl-CoA  (cytosol)
   Genes: SucC [locus_30] and SucD [locus_31]

3. Fumarase (FUM), EC 4.2.1.2
   Fumarate + H2O <-> L-Malate  (cytosol)
   Genes: FumA [locus_1897] or FumB [locus_419] or FumC [locus_1896]

4. Malate dehydrogenase (MDH), EC 1.1.1.37, 1.1.1.299
   L-Malate + NAD+ <-> H+ + NADH + Oxaloacetate  (cytosol)
   Genes: Mdh [locus_1675]

5. Citrate synthase (CS), EC 2.3.3.16, 2.3.3.1, 2.3.3.3
   Acetyl-CoA + H2O + Oxaloacetate -> Citrate + CoA + H+  (cytosol)
   Genes: GltA [locus_22]

6. Aconitase (half-reaction A, Citrate hydro-lyase) (ACONTa), EC 4.2.1.3
   Citrate <-> Cis-Aconitate + H2O  (cytosol)
   Genes: AcnB [locus_672] or AcnA [locus_2941]

7. Aconitase (half-reaction B, Isocitrate hydro-lyase) (ACONTb), EC 4.2.1.3
   Cis-Aconitate + H2O <-> Isocitrate  (cytosol)
   Genes: AcnB [locus_672] or AcnA [locus_2941]

8. Isocitrate dehydrogenase (NADP) (ICDHyr), EC 1.1.1.42
   Isocitrate + NADP+ <-> 2-Oxoglutarate + CO2 + NADPH  (cytosol)
   Genes: Icd [locus_1167]

9. 2-Oxogluterate dehydrogenase (AKGDH), EC 1.2.1.52, 2.3.1.61, 1.8.1.4, 1.2.4.2
   2-Oxoglutarate + CoA + NAD+ -> CO2 + NADH + Succinyl-CoA  (cytosol)
   Genes: Lpd [locus_670] and SucA [locus_28] and SucB [locus_29]

10. Citrate lyase (CITL), EC 4.1.3.6
   Citrate -> Acetate + Oxaloacetate  (cytosol)
   Genes: (CitF [locus_3922] and CitE [locus_3921] and CitD [locus_3920]) and CitX [locus_3923]

11. Malate oxidase (MOX), EC 1.1.5.4
   L-Malate + O2 <-> Hydrogen peroxide + Oxaloacetate  (cytosol)

12. Malate dehydrogenase (ubiquinone 8 as acceptor) (MDH2)
   L-Malate + Ubiquinone-8 -> Oxaloacetate + Ubiquinol-8  (cytosol)
   Genes: Mqo [locus_1419]

13. Malate dehydrogenase (menaquinone 8 as acceptor) (MDH3)
   L-Malate + Menaquinone 8 -> Menaquinol 8 + Oxaloacetate  (cytosol)
   Genes: Mqo [locus_1419]

14. Fumarate reductase (FRD2)
   Fumarate + Menaquinol 8 -> Menaquinone 8 + Succinate  (cytosol)
   Genes: FrdD [locus_450] and FrdC [locus_451] and FrdB [locus_452] and FrdA [locus_453]